Curated chemical-gene interactions, Comparative Toxicogenomics Database
Organism: Mus musculus

The compound results in decreased activity of protein:
- Ptgs1 (PMID 12242329)

Compound: Dipyrone (MeSH D004177)
